# DNA replication licensing
KEGG network element N01468, Homo sapiens
Type: Reference

Definition
ORC == CDC6 == CDT1 == MCM -> pre-RC+DDK == CDC45+TICRR+MTBP == CDK

Steps
Step 1: ORC (ORC1+ORC2+ORC3+ORC4+ORC5+ORC6) forms a complex with CDC6.
Step 2: CDC6 forms a complex with CDT1.
Step 3: CDT1 forms a complex with MCM (MCM2+MCM3+MCM4+MCM5+MCM6+MCM7).
Step 4: MCM leads to pre-RC+DDK (ORC1+ORC2+ORC3+ORC4+ORC5+ORC6+CDC6+CDT1+MCM2+MCM3+MCM4+MCM5+MCM6+MCM7+DBF4+CDC7).
Step 5: pre-RC+DDK forms a complex with CDC45+TICRR+MTBP.
Step 6: CDC45+TICRR+MTBP forms a complex with CDK (CDK2+(CCNA1, CCNA2, CCNE1, CCNE2)).

Genes
ORC1; origin recognition complex subunit 1 (GeneID 4998)
ORC2; origin recognition complex subunit 2 (GeneID 4999)
ORC3; origin recognition complex subunit 3 (GeneID 23595)
ORC4; origin recognition complex subunit 4 (GeneID 5000)
ORC5; origin recognition complex subunit 5 (GeneID 5001)
ORC6; origin recognition complex subunit 6 (GeneID 23594)
CDC6; cell division cycle 6 (GeneID 990)
CDT1; chromatin licensing and DNA replication factor 1 (GeneID 81620)
MCM2; minichromosome maintenance complex component 2 (GeneID 4171)
MCM3; minichromosome maintenance complex component 3 (GeneID 4172)
MCM4; minichromosome maintenance complex component 4 (GeneID 4173)
MCM5; minichromosome maintenance complex component 5 (GeneID 4174)
MCM6; minichromosome maintenance complex component 6 (GeneID 4175)
MCM7; minichromosome maintenance complex component 7 (GeneID 4176)
DBF4; DBF4 zinc finger (GeneID 10926)
CDC7; cell division cycle 7 (GeneID 8317)
CDC45; cell division cycle 45 (GeneID 8318)
TICRR; TOPBP1 interacting checkpoint and replication regulator (GeneID 90381)
MTBP; MDM2 binding protein (GeneID 27085)
CDK2; cyclin dependent kinase 2 (GeneID 1017)
CCNA1; cyclin A1 (GeneID 8900)
CCNA2; cyclin A2 (GeneID 890)
CCNE1; cyclin E1 (GeneID 898)
CCNE2; cyclin E2 (GeneID 9134)

Network maps
DNA replication (nt06509)

Pathways
Cell cycle (hsa04110)

References
Araki H. Elucidating the DDK-dependent step in replication initiation. EMBO J 35:907-8 (2016) doi:10.15252/embj.201694227
Heller RC et al. Eukaryotic origin-dependent DNA replication in vitro reveals sequential action of DDK and S-CDK kinases. Cell 146:80-91 (2011) doi:10.1016/j.cell.2011.06.012
Tanaka S and Ogawa S. Dimerization of Firing Factors for Replication Origin Activation in Eukaryotes: A Crucial Process for Simultaneous Assembly of Bidirectional Replication Forks? Biology (Basel) 11:928 (2022) doi:10.3390/biology11060928
